STAU2: innate immunity interactions
Curated in InnateDB. Organism: Homo sapiens.

- BMI1 interacts with STAU2 (physical association). coimmunoprecipitation, epithelial cell, prostate gland, PMID 24457600; affinity chromatography technology, PMID 24457600
- Complex of 11 interactors (physical association). anti tag coimmunoprecipitation, epithelial cell, embryonic kidney cell line, PMID 21903422
- Complex of 37 interactors (physical association). anti tag coimmunoprecipitation, epithelial cell, embryonic kidney cell line, PMID 21903422